L-cysteine biosynthesis in Xylella fastidiosa (strain M12)

Class: Amino-acid biosynthesis

Sub-pathway: L-cysteine from L-serine
Step 1 of 2: Serine O-succinyltransferase, gene metX (Xfasm12_1627), UniProt B0U3V7, EC 2.3.1.-
  succinyl-CoA + L-serine = O-succinyl-L-serine + CoA [RHEA:52820]
  Location: Cytoplasm
  Function: Transfers a succinyl group from succinyl-CoA to L-serine, forming succinyl-L-serine.
  Evidence for the pathway: by sequence model
